Regulon: AraQ regulon
Organism: Bifidobacterium longum subsp. infantis ATCC 15697
Source: RegPrecise 3
Regulator type: Transcription factor
Size: 16 genes in 12 operons
Method: comparative genomics reconstruction; positions are relative to the first gene's start codon
Biological process: Central carbohydrate metabolism; Arabinose utilization; Arabinose oligosaccharide utilization
Regulator family: LacI
Regulator locus tag: Blon_0423
Regulog: AraQ - Bifidobacteriaceae

Regulated operons:
- gap. Site: AATTGTGAGCGCTCACAAAA at -155 (score 6.3). Genes: gap (Blon_0900): NAD-dependent glyceraldehyde-3-phosphate dehydrogenase (EC 1.2.1.12).
- pyk. Site: CAATGTGAGCGCTCACAACA at -127 (score 6.1). Genes: pyk (Blon_1745): Pyruvate kinase (EC 2.7.1.40).
- malQ1. Sites: CATTGTGAGCGCTCACATCT at -110 (score 6.1); CTGTGTGAGGGCTAAAAGTA at -88 (score 4.6). Genes: malQ1 (Blon_2246): 4-alpha-glucanotransferase (amylomaltase) (EC 2.4.1.25).
- Blon_2288. Site: AGTTGTGAACGTTAACACGG at -107 (score 4.9). Genes: Blon_2288: Biotin-protein ligase (EC 6.3.4.15).
- Blon_2289-Blon_2290. Site: CCGTGTTAACGTTCACAACT at -144 (score 4.9). Genes: Blon_2289: hypothetical protein; Blon_2290: Regulator of polyketide synthase expression.
- malE. Site: ATATGTTAGCGCTCTCATGA at -227 (score 5.1). Genes: malE (Blon_2444): Maltose/maltodextrin ABC transporter, substrate binding protein.
- glgB-Blon_1762-Blon_1763. Site: CTATGAGAGCGCTCACAACC at -108 (score 5.3). Genes: glgB (Blon_1761): 1,4-alpha-glucan (glycogen) branching enzyme, GH-13-type (EC 2.4.1.18); Blon_1762: response regulator of two-component system; Blon_1763: histidine kinase sensor of two-component system.
- galM. Site: GATTGTGAGCGGTAACAATC at -43 (score 5.4). Genes: galM (Blon_0896): Aldose 1-epimerase (EC 5.1.3.3).
- tkt-tal. Site: CACTGTGAACGTTAACAGAA at -156 (score 5.3). Genes: tkt (Blon_1096): Transketolase (EC 2.2.1.1); tal (Blon_1095): Transaldolase (EC 2.2.1.2).
- ldh. Site: GTTTGGGAGCGCTAACAACC at -160 (score 5.3). Genes: ldh (Blon_0840): L-lactate dehydrogenase (EC 1.1.1.27).
- araQ. Site: CAGTGTGAGCGCTAACGCAA at -110 (score 5.5). Genes: araQ (Blon_0423): Transcriptional regulator of central carbohydrate metabolism, LacI family.
- eno. Site: CATTGTGAGCGCTAACACTA at -108 (score 6). Genes: eno (Blon_1836): Enolase (EC 4.2.1.11).
